Organism: Methanothermobacter marburgensis (strain ATCC BAA-927 / DSM 2133 / JCM 14651 / NBRC 100331 / OCM 82 / Marburg) (Methanobacterium thermoautotrophicum)

Member: 2-amino-5-formylamino-6-ribosylaminopyrimidin-4(3H)-one 5'-monophosphate deformylase, gene arfB (MTBMA_c10310), UniProt D9PWM7, EC 3.5.1.102
  2-amino-5-formylamino-6-(5-phospho-D-ribosylamino)pyrimidin-4(3H)-one + H2O = 2,5-diamino-6-(1-D-ribosylamino)pyrimidin-4(3H)-one 5'-phosphate + formate + H(+) [RHEA:27282]
  Cofactors: Fe(2+), Zn(2+)
  Evidence for the pathway: by sequence model

Pathway: coenzyme F420 biosynthesis (cofactor biosynthesis) in Methanothermobacter marburgensis (strain ATCC BAA-927 / DSM 2133 / JCM 14651 / NBRC 100331 / OCM 82 / Marburg) (Methanobacterium thermoautotrophicum).
